Caption: Metabolic plasticity in melanoma. In normal melanocyte, the energetic metabolism, in the presence of oxygen (O2), starts from the consumption of glucose via glycolysis to the final production of adenosine triphosphate (ATP) mainly via oxidative phosphorylation (OXPHOS). During the development of the tumor, the metabolic pathways drastically change. In melanoma cells, the BRAF-mutated oncogenic pathway, leading to the over-activation of MAPK, sustains mainly aerobic glycolysis/Warburg phenotype with secretion of lactate. Inhibition of MAPK pathway decreases glycolysis, leading to a dependence on mitochondrial metabolism with increased production of reactive oxygen species (ROS). This phenotype switch is a metabolic adaptation mechanism developed by cells to survive under drug’s pressure and is a common feature of melanoma cells resistant to targeted-therapy. Intrinsic (mutations, intracellular pathways) and extrinsic factors (nutrients, O2 levels, acidity, and soluble factors) can contribute to increase the metabolic plasticity of melanoma cells selecting subclones with a different metabolic phenotype. The progressive metabolic reprogramming in melanoma is accompanied by a drastic increase in tumor aggressiveness. +: positive regulation; −: negative regulation.
Paper: NAD/NAMPT and mTOR Pathways in Melanoma: Drivers of Drug Resistance and Prospective Therapeutic Targets. Alice Indini, et al. Int J Mol Sci. 2022 Sep;23(17):9985. PMC9456568, F1
Pathway figure: NAD/NAMPT and mTOR Pathways in Melanoma: Drivers of Drug Resistance and Prospective Therapeutic Targets
